1,3-dimethylthiourea
Sus scrofa, Comparative Toxicogenomics Database, MeSH C038983

Interactions in context:
- 1,3-dimethylthiourea inhibits the reaction [Monocrotaline results in increased expression of TNC mRNA] (PMID 9251245)
